MNXR133393: taurochenodeoxycholate 6alpha-hydroxylase

Reaction: Tetrahydroxystilbene-3-beta-monoglucoside + NADP(+) + H2O = trans-piceid + O2 + NADPH
Not balanced or not checked.
Compounds:
- Tetrahydroxystilbene-3-beta-monoglucoside (MNXM169223; sabiorkM:22737)
- NADP(+) (MNXM5; chebi:58349), C21H25N7O17P3, charge -3, SMILES NC(=O)C1=CC=C[N+]([C@@H]2O[C@H](COP(=O)([O-])OP(=O)([O-])OC[C@H]3O[C@@H](N4C=NC5=C4N=CN=C5N)[C@H](OP(=O)([O-])[O-])[C@@H]3O)[C@@H](O)[C@H]2O)=C1
- H2O (WATER; mnx:WATER), H2O, charge 0, SMILES [H]O[H]
- trans-piceid (MNXM732441; chebi:8198), C20H22O8, charge 0, SMILES OC[C@H]1O[C@@H](OC2=CC(O)=CC(/C=C/C3=CC=C(O)C=C3)=C2)[C@H](O)[C@@H](O)[C@@H]1O
- O2 (MNXM735438; chebi:15379), O2, charge 0, SMILES O=O
- NADPH (MNXM738702; chebi:57783), C21H26N7O17P3, charge -4, SMILES NC(=O)C1=CN([C@@H]2O[C@H](COP(=O)([O-])OP(=O)([O-])OC[C@H]3O[C@@H](N4C=NC5=C4N=CN=C5N)[C@H](OP(=O)([O-])[O-])[C@@H]3O)[C@@H](O)[C@H]2O)C=CC1
EC numbers: 1.14.14.57 (taurochenodeoxycholate 6alpha-hydroxylase)

The same reaction in each source database:
- SABIO-RK 7350: H+ + NADPH + O2 + Piceid = H2O + NADP+ + Tetrahydroxystilbene-3-beta-monoglucoside
